A compound

Properties
  Formula: C21H33N3O5
  Exact mass: 407.2420
  Mol weight: 407.50

Name of this compound: Leu-leu-tyr
KEGG compound C11331
Also called: LLY

Cross-references
  CAS: 20368-24-5
  PubChem: 13506
  ChEBI: 6415
  NIKKAJI: J492.339A
